alpha-methyldopamine
Mus musculus, Comparative Toxicogenomics Database, MeSH C023492

Effects on cell and tissue processes:
- 2-(1-(3-dimethylaminopropyl)-5-methoxyindol-3-yl)-3-(1H-indol-3-yl)maleimide promotes the reaction [alpha-methyldopamine results in increased P-type sodium:potassium-exchanging transporter activity], in Brain, Synaptosomes (PMID 36104498)
- Acetylcysteine inhibits the reaction [alpha-methyldopamine results in increased P-type sodium:potassium-exchanging transporter activity], in Brain, Synaptosomes (PMID 36104498)
- alpha-methyldopamine results in increased P-type sodium:potassium-exchanging transporter activity, in Brain, Synaptosomes (PMID 36104498)
